Pathway figure: Pathways and physiological functions of succinate
Paper: The Emerging Roles of Metabolite-Activated GPCRs in Teleost Physiology and Aquaculture Development. Guan-Yuan Wei, et al. Metabolites. 2026 Jan;16(1). PMC12844162, F2
Automatic matches of the figure's words to Homo sapiens gene names (unchecked): SUCNR1, GAST, GALNS, PAGR1, ATP8A2

Caption: Pathways and physiological functions of succinate. (A) Succinate can regulate downstream signaling and physiological functions by activating GPR91, and it also serves as an important circulating metabolite in the tricarboxylic acid (TCA) cycle, contributing to energy production. (B) Succinate regulates inflammation, muscle endurance, and glucose metabolism in mammals, showing potential applications in aquaculture
